RPC17 (SGD:S000003548)
Organism: Saccharomyces cerevisiae S288C
Type: Gene Ontology causal activity model

Annotated activities:
- RPC17 acts in tRNA transcription by RNA polymerase III [PMID 3905793]
- RPC17 acts in transcription initiation at RNA polymerase III promoter [PMID 10611227]
Other statements:
- RPC17 (contributes to DNA-directed RNA polymerase activity) [PMID 3905793]
- RPC17 (located in cytosol) [PMID 22932476]
- RPC17 (located in nucleus) [PMID 22932476]
- RPC17 (part of RNA polymerase III complex) [PMID 10611227]